Caption: Metabolic map for the integration of the ED pathway in ethanol-producing C. glutamicum. Enzyme names are underlined. The ED pathway is represented by bold arrows
Paper: Coexistence of the Entner–Doudoroff and Embden–Meyerhof–Parnas pathways enhances glucose consumption of ethanol-producing Corynebacterium glutamicum. Toru Jojima, et al. Biotechnol Biofuels. 2021;14:45. PMC7888142, F1
Pathway figure: Metabolic map for the integration of the ED pathway in ethanol-producing C
